# tumor necrosis factor
Organism: Homo sapiens
Source: HGNC, functional category of intercellular communication
Parent category: cell surface ligand

Members (17):
CD40LG, CD70, EDA, FASLG, LTA, LTB, TNF, TNFSF10, TNFSF11, TNFSF12, TNFSF13B, TNFSF14, TNFSF15, TNFSF18, TNFSF4, TNFSF8, TNFSF9